# HisR regulon

Organism: Listeria welshimeri serovar 6b str. SLCC5334
Source: RegPrecise 3
Regulator type: Transcription factor
Regulation mode: repressor
Size: 10 genes in 2 operons
Method: comparative genomics reconstruction; positions are relative to the first gene's start codon

Regulated operons:
- hisZ-hisG-hisD-hisB-hisH-hisA-hisF-hisI-hisE. Site: TGCTTTAACGTGCTAATATG at -55 (score 5.8). Genes: hisZ (lwe0535): ATP phosphoribosyltransferase regulatory subunit (EC 2.4.2.17); hisG (lwe0534): ATP phosphoribosyltransferase catalytic subunit (EC 2.4.2.17); hisD (lwe0533): Histidinol dehydrogenase (EC 1.1.1.23); hisB (lwe0532): Imidazoleglycerol-phosphate dehydratase (EC 4.2.1.19); hisH (lwe0531): Imidazole glycerol phosphate synthase amidotransferase subunit (EC 2.4.2.-); hisA (lwe0530): Phosphoribosylformimino-5-aminoimidazole carboxamide ribotide isomerase (EC 5.3.1.16); hisF (lwe0529): Imidazole glycerol phosphate synthase cyclase subunit (EC 4.1.3.-); hisI (lwe0528): Phosphoribosyl-AMP cyclohydrolase (EC 3.5.4.19); hisE (lwe0527): Phosphoribosyl-ATP pyrophosphatase (EC 3.6.1.31).
- hisJ. Site: CATATTAGCACGTTAAAGCA at -104 (score 5.8). Genes: hisJ (lwe0536): Histidinol-phosphatase (EC 3.1.3.15).

Biological process: Histidine biosynthesis
Effector: Histidine
Regulator family: TrpR
Regulator locus tag: lwe1781
Regulog: HisR - Listeriaceae
